Tocopherol/tocotorienol biosynthesis, homogentisate + phytyl/geranylgeranyl-PP => tocopherol/tocotorienol
KEGG module M00112
Class: Pathway modules > Metabolism of cofactors and vitamins > Cofactor and vitamin metabolism

Reaction steps
Step 1: Phytyl diphosphate + Homogentisate => 2-Methyl-6-phytylquinol. Phytyl diphosphate + Homogentisate <=> 2-Methyl-6-phytylquinol + Diphosphate + CO2 (R07500, EC 2.5.1.115); catalysed by homogentisate phytyltransferase / homogentisate geranylgeranyltransferase (HPT, HGGT, K09833). Genes: Arabidopsis HPT1.
Step 2: 2-Methyl-6-phytylquinol => 2,3-Dimethyl-5-phytylquinol. 2-Methyl-6-phytylquinol + S-Adenosyl-L-methionine <=> 2,3-Dimethyl-5-phytylquinol + S-Adenosyl-L-homocysteine (R07501, EC 2.1.1.295); catalysed by MPBQ/MSBQ methyltransferase (VTE3, APG1, K12502), MPBQ/MSBQ methyltransferase (K18534). Genes: Arabidopsis APG1.
Step 3: 2,3-Dimethyl-5-phytylquinol => gamma-Tocopherol. 2,3-Dimethyl-5-phytylquinol <=> gamma-Tocopherol (R07502, EC 5.5.1.24); catalysed by tocopherol cyclase (VTE1, SXD1, K09834). Genes: Arabidopsis VTE1.
Step 4: gamma-Tocopherol => alpha-Tocopherol. S-Adenosyl-L-methionine + gamma-Tocopherol <=> S-Adenosyl-L-homocysteine + alpha-Tocopherol (R07236, EC 2.1.1.95); catalysed by tocopherol O-methyltransferase (K05928). Genes: Arabidopsis G-TMT.
Step 5: From the product of step 1: 2-Methyl-6-phytylquinol => delta-Tocopherol. 2-Methyl-6-phytylquinol <=> delta-Tocopherol (R07503, EC 5.5.1.24); catalysed by tocopherol cyclase (VTE1, SXD1, K09834). Genes: Arabidopsis VTE1.
Step 6: delta-Tocopherol => beta-Tocopherol. delta-Tocopherol + S-Adenosyl-L-methionine <=> beta-Tocopherol + S-Adenosyl-L-homocysteine (R07504, EC 2.1.1.95); catalysed by tocopherol O-methyltransferase (K05928). Genes: Arabidopsis G-TMT.
Step 7: From the substrate of step 1: Geranylgeranyl diphosphate + Homogentisate => 6-Geranylgeranyl-2-methylbenzene-1,4-diol. Geranylgeranyl diphosphate + Homogentisate <=> Diphosphate + 6-Geranylgeranyl-2-methylbenzene-1,4-diol + CO2 (R10708, EC 2.5.1.116); catalysed by homogentisate phytyltransferase / homogentisate geranylgeranyltransferase (HPT, HGGT, K09833). Genes: Arabidopsis HPT1.
Step 8: 6-Geranylgeranyl-2-methylbenzene-1,4-diol => 6-Geranylgeranyl-2,3-dimethylbenzene-1,4-diol. S-Adenosyl-L-methionine + 6-Geranylgeranyl-2-methylbenzene-1,4-diol <=> S-Adenosyl-L-homocysteine + 6-Geranylgeranyl-2,3-dimethylbenzene-1,4-diol (R10710, EC 2.1.1.295); catalysed by MPBQ/MSBQ methyltransferase (VTE3, APG1, K12502), MPBQ/MSBQ methyltransferase (K18534). Genes: Arabidopsis APG1.
Step 9: 6-Geranylgeranyl-2,3-dimethylbenzene-1,4-diol => gamma-Tocotrienol. gamma-Tocotrienol <=> 6-Geranylgeranyl-2,3-dimethylbenzene-1,4-diol (R10624, EC 5.5.1.24); catalysed by tocopherol cyclase (VTE1, SXD1, K09834). Genes: Arabidopsis VTE1.
Step 10: gamma-Tocotrienol => alpha-Tocotrienol. S-Adenosyl-L-methionine + gamma-Tocotrienol <=> S-Adenosyl-L-homocysteine + alpha-Tocotrienol (R10491, EC 2.1.1.95); catalysed by tocopherol O-methyltransferase (K05928). Genes: Arabidopsis G-TMT.
Step 11: From the product of step 7: 6-Geranylgeranyl-2-methylbenzene-1,4-diol => delta-Tocotrienol. delta-Tocotrienol <=> 6-Geranylgeranyl-2-methylbenzene-1,4-diol (R10623, EC 5.5.1.24); catalysed by tocopherol cyclase (VTE1, SXD1, K09834). Genes: Arabidopsis VTE1.
Step 12: delta-Tocotrienol => beta-Tocotrienol. S-Adenosyl-L-methionine + delta-Tocotrienol <=> S-Adenosyl-L-homocysteine + beta-Tocotrienol (R10492, EC 2.1.1.95); catalysed by tocopherol O-methyltransferase (K05928). Genes: Arabidopsis G-TMT.

Required orthologs, block by block
Step 1: homogentisate phytyltransferase / homogentisate geranylgeranyltransferase (HPT, HGGT, K09833)
Step 2: MPBQ/MSBQ methyltransferase (VTE3, APG1, K12502) or MPBQ/MSBQ methyltransferase (K18534)
Step 3: tocopherol cyclase (VTE1, SXD1, K09834)
Step 4: tocopherol O-methyltransferase (K05928)

Logical definition
K09833 (K12502,K18534) K09834 K05928

Pathways
- Ubiquinone and other terpenoid-quinone biosynthesis (map00130)
- Metabolic pathways (map01100)
- Biosynthesis of secondary metabolites (map01110)
- Biosynthesis of cofactors (map01240)
